Hnrnpab: innate immunity interactions
Curated in InnateDB. Organism: Mus musculus.

- Complex of 291 interactors (physical association; G3bp1 rna, Mug1 rna, Sepsecs rna, Kif24 rna, Rtn3 rna, Tmem210 rna, Bpifb5 rna, Bcas1 rna, Mamld1 rna, 4933411K16Rik rna, Mfge8 rna, Tead3 rna, Cope rna, P4htm rna, Dnttip1 rna, Rab11fip2 rna, Dnajc10 rna, Src rna, Fbxo28 rna, Fstl4 rna, Mrpl15 rna, Zc3h10 rna, Mob3b rna, Mt4 rna, Bdkrb1 rna, Hmox1 rna, 6030452D12Rik rna, Ubr3 rna, Ikbke rna, Ctnna1 rna, Dcaf7 rna, Kndc1 rna, Camk1g rna, Dcaf5 rna, Hira rna, Ranbp2 rna, Kpnb1 rna, Mink1 rna, BC025446 rna, 1700019G17Rik rna, Ddx17 rna, Taar9 rna, Pgf rna, Mapk8ip2 rna, Rps2 rna, Slc25a4 rna, Chid1 rna, Slc25a1 rna, Pycrl rna, Tmprss3 rna, Gm6460 rna, Draxin rna, Tnxb rna, Fus rna, Rangap1 rna, Stk17b rna, Gtpbp6 rna, Fgfr4 rna, Miox rna, 2310061C15Rik rna, Tnrc6c rna, Nlrc5 rna, Epn1 rna, Dlst rna, Neu1 rna, Asb13 rna, Rere rna, Luc7l2 rna, Srsf1 rna, Ccnc rna, Ebf4 rna, Chd4 rna, Mknk2 rna, Hadh rna, Scarf2 rna, 2310036O22Rik rna, Acsf2 rna, Cxcr4 rna, Ddi2 rna, Mtch2 rna, Zfp692 rna, Ifngr2 rna, March6 rna, Rundc3a rna, Snhg3 rna, Kpna2 rna, Sox15 rna, BC005537 rna, Hdac10 rna, Pcsk7 rna, Npm3 rna, Pfkl rna, Gabarap rna, Serpina10 rna, Ddx51 rna, Sdk2 rna, Csnk1g2 rna, Pi4ka rna, Rnf115 rna, Sumo3 rna, Gnpat rna, Masp2 rna, Tbrg4 rna, Vamp2 rna, Sdf2l1 rna, Alg9 rna, Cth rna, Parvg rna, Tssk5 rna, Sh3rf1 rna, Zranb2 rna, Sec24c rna, Recql5 rna, Psmd6 rna, Parl rna, Rsl24d1 rna, Rnf5 rna, Mdn1 rna, Rab4b rna, Rexo1 rna, Thumpd3 rna, Atp13a2 rna, Pou2af1 rna, Timm23 rna, Chd3 rna, Tmbim6 rna, Ifrd2 rna, Srsf5 rna, Gnas rna, Smg5 rna, Hnrnpab rna, Mal rna, Pex19 rna, Srpr rna, Rnf4 rna, Olfr1163 rna, Traf2 rna, Bap1 rna, Aspa rna, Shisa5 rna, Acaca rna, Ddx50 rna, Olfr684 rna, Rbx1 rna, Coq6 rna, Dtnb rna, Eif4g1 rna, Morc2a rna, Opn5 rna, Anapc2 rna, Lrrc33 rna, Rabggtb rna, Pdia6 rna, Tcf3 rna, Glt8d1 rna, Wdr61 rna, Inhbb rna, Adnp2 rna, Ilf3 rna, Ubp1 rna, Ranbp3 rna, R3hdm1 rna, Mcm7 rna, Xrn2 rna, Hiat1 rna, Mcm4 rna, Pa2g4 rna, P2rx4 rna, Dand5 rna, Slc29a1 rna, Elovl1 rna, Ccna2 rna, Rbm38 rna, Dtymk rna, Appbp2 rna, ORF61 rna, Mef2d rna, Mkrn1 rna, Tkt rna, Ddx49 rna, Dgkz rna, Amy1 rna, Nat10 rna, Ankzf1 rna, Cabin1 rna, Ptp4a2 rna, Lactb2 rna, Pml rna, Imp3 rna, Polr2d rna, Bst2 rna, Emd rna, 2010204K13Rik rna, D4Wsu53e rna, Lrrc71 rna, Rcl1 rna, Arhgap23 rna, Ahcy rna, Bhlhe40 rna, Cyb5r1 rna, Bag3 rna, Ivns1abp rna, Lphn1 rna, Ak2 rna, Spcs3 rna, Tug1 rna, Nedd8 rna, B4galt1 rna, Pitpnm2 rna, 2410001C21Rik rna, Actc1 rna, Rasal1 rna, Rnf123 rna, TDPOZ1 rna, 1300001I01Rik rna, Xrcc6bp1 rna, Rer1 rna, Cyb5b rna, Pcnp rna, Stmn1 rna, Nup62 rna, Gna11 rna, Ncapd2 rna, Dpp7 rna, Vipas39 rna, Arfgap1 rna, Cd72 rna, Mll2 rna, Klhdc2 rna, Mll3 rna, Rmnd1 rna, 2810008D09Rik rna, Wdr77 rna, Slc35c2 rna, Tlk2 rna, Pdcd6 rna, Irf3 rna, Rgl2 rna, Rrnad1 rna, Clk1 rna, BC005624 rna, Zcchc17 rna, Fermt3 rna, Dync1li1 rna, Ing4 rna, Ace rna, Mettl22 rna, Tef rna, Dnaja3 rna, Pafah1b3 rna, Pdcd11 rna, Atp2a1 rna, Sall1 rna, Ctsa rna, Atg4d rna, Rbm6 rna, Slc25a12 rna, Psmb7 rna, Dctn2 rna, Ino80 rna, Chtop rna, Fbxl3 rna, Bmi1 rna, Csnk1d rna, Arl1 rna, Clcn4-2 rna, Tuba3a rna, Oxct1 rna, Trim25 rna, Tbc1d23 rna, Pnp rna, Mbtd1 rna, Trim11 rna, Akt3 rna, Kif1c rna, Prpsap1 rna, Smap2 rna, Larp1 rna, Olfr456 rna, Supt4h1 rna, Spata2 rna, Uhrf1bp1l rna, Sae1 rna). rna immunoprecipitation, B cell, spleen, PMID 23553835